Caption: Expression of SL pathway genes, downstream targets BRC1 and BRC2, and the modulating effect of GR24. Young AXBs (YB, left column) and mature AXBs (MB, right column) on single-node systems in water control (–▪–) and 10 µM GR24 (‐‐▪‐‐). Gene expression was analyzed at 0, 3 and 5 d post isolation. (A) MAX1.1 and MAX1.2. (B) D14a and D14b. (C) MAX2a and MAX2b. (D) D53-like1 and D53-like3. (E) BRC1 and BRC2. Values represent the means of three biological replicates ±SE (n = 6 plants). Values were calculated relative to the AXBs at t = 0, set at 1. Two-way ANOVA (P-value shows statistical significance between treatments; NS, not significant). Asterisks indicate significant differences with day 0 within each treatment (Fischer’s LSD test; P-value at least <0.05).
Paper: Strigolactone-Based Node-to-Bud Signaling May Restrain Shoot Branching in Hybrid Aspen. Niveditha Umesh Katyayini, et al. Plant Cell Physiol. 2019 Dec;60(12):2797-2811. PMC6896703, F7
Pathway figure: Expression of SL pathway genes, downstream targets BRC1 and BRC2, and the modulating effect of GR24
